Organism: Mus musculus

Receptors in cell-cell communication lists:
1. Ccr1 (C-C chemokine receptor type 1): listed by Baccin 2020, Cain 2020, CellChatDB v2, CellTalkDB, ConnectomeDB2025, Ding 2016, NicheNet v1, OmniPath ligrecextra, Yuzwa 2016; CCL signalling; secreted signaling; KEGG: mmu04060; inferred from the human pair; stimulation; Chemokine; secreted ligand; curators' verdict: correct; PMID 27956527, 31096719, 30567735, 7545673, 8530354, 12381680, 11994538, 9115216, 22633458, 9336350, 14991608, 10699158, 23846739
2. Ccr3 (Probable C-C chemokine receptor type 3): listed by Baccin 2020, Cain 2020, CellChatDB v2, CellTalkDB, ConnectomeDB2025, NicheNet v1, OmniPath ligrecextra, Skelly 2018, Yuzwa 2016; CCL signalling; secreted signaling; KEGG: mmu04060; inferred from the human pair; stimulation; Chemokine; secreted ligand; curators' verdict: not expressed; PMID 8642344, 11041848, 27956527, 9276730, 8609214, 9169459, 10488147, 12149192, 10854442, 25450766, 12761559, 8676064, 16339911, 9712872, 24702154, 23597562, 10733106, 29281969, 10706854, 9005985, 10699158, 12218106, 24218476, 9207005, 22633458, 16102831
3. Ccr2 (C-C chemokine receptor type 2): listed by Baccin 2020, Cain 2020, CellChatDB v2, CellTalkDB, ConnectomeDB2025, NicheNet v1, OmniPath ligrecextra, Yuzwa 2016; CCL signalling; secreted signaling; KEGG: mmu04060; inferred from the human pair; stimulation; Chemokine; secreted ligand; curators' verdict: correct; PMID 18420193, 17364026, 12554737, 8530354, 11264152, 15207250, 7759884, 9115216, 12149192, 9276730, 22633458, 9336350, 9346309, 10699158, 9195948, 9312096
4. Ackr2 (Atypical chemokine receptor 2): listed by Baccin 2020, Cain 2020, ConnectomeDB2025, NicheNet v1, OmniPath ligrecextra, Skelly 2018, Yuzwa 2016; inferred from the human pair; stimulation; Chemokine; secreted ligand; curators' verdict: incorrect; PMID 9405404, 22633458, 9364936, 16189514, 25297873, 10699158, 26740381
5. Ackr4 (Atypical chemokine receptor 4): listed by Baccin 2020, Cain 2020, ConnectomeDB2025, NicheNet v1, OmniPath ligrecextra, Skelly 2018, Yuzwa 2016; inferred from the human pair; predicted; stimulation; Chemokine; secreted ligand; curators' verdict: incorrect; PMID 10734104, 9364936, 16189514, 9405404, 26740381
6. Ccr5 (C-C chemokine receptor type 5): listed by Baccin 2020, Cain 2020, CellTalkDB, ConnectomeDB2025, NicheNet v1, OmniPath ligrecextra, Yuzwa 2016; inferred from the human pair; stimulation; Chemokine; secreted ligand; curators' verdict: correct; PMID 10477718, 9312096, 9468473, 12964882, 11264152, 9790730, 22633458, 16298345, 10477710, 10699158
7. Cxcr3 (C-X-C chemokine receptor type 3): listed by Baccin 2020, Cain 2020, CellTalkDB, NicheNet v1, OmniPath ligrecextra, Skelly 2018, Yuzwa 2016; stimulation; Chemokine; secreted ligand; curators' verdict: irrelevant; PMID 12417585, 9660793, 22633458, 12884299
8. Ackr1 (Atypical chemokine receptor 1): listed by Baccin 2020, Cain 2020, CellChatDB v2, ConnectomeDB2025, NicheNet v1, Yuzwa 2016; CCL signalling; secreted signaling; inferred from the human pair; predicted; Chemokine; secreted ligand; curators' verdict: scavenger; PMID 26740381, 13679391, 15358176
9. Ccr10 (C-C chemokine receptor type 10): listed by Baccin 2020, CellTalkDB, ConnectomeDB2025, NicheNet v1, OmniPath ligrecextra, Skelly 2018; inferred from the human pair; predicted; stimulation; Chemokine; secreted ligand; curators' verdict: not expressed; PMID 9364936, 10706668
10. A0A0R4J0J4: listed by OmniPath ligrecextra; PMID 22633458, 13679391, 29637711, 15358176, 10699158, 26740381
11. Ccr1l1 (C-C chemokine receptor 1-like protein 1): listed by CellChatDB v2; CCL signalling; secreted signaling; KEGG: mmu04060
12. Ccr8 (C-C chemokine receptor type 8): listed by OmniPath ligrecextra; stimulation; PMID 21217759
13. Ccr9 (C-C chemokine receptor type 9): listed by OmniPath ligrecextra; stimulation; PMID 32196115

Ligand: Ccl7
Protein name: C-C motif chemokine 7